Candidate Homo sapiens genes, from OCR of the figure and alias matching: MAPK1, MAPK3, SNAI1, CDH1, XPC

Caption: Model of the mechanism by which miR-346 suppresses XPC then activating ERK/Snail pathway, which leads to down-regulation of E-Cadherin expression and facilitates cell proliferation and metastasis, and inhibits cell apoptosis in lung cancer. miR-346 directly targeting 3′-UTR of XPC mRNA, contributes to down-regulation of XPC protein. The deficiency of XPC induces the accumulation of the endogenous DNA damage, which activates the ERK pathway. The activated ERK pathway then enhances the expression of Snail, which further represses the expression of E-Cadherin. Decreased expression of E-Cadherin by XPC silencing leads to a promotion of lung cancer cell proliferation and metastasis, and inhibition of lung cancer cell apopt osis.
Paper: MicroRNA-346 facilitates cell growth and metastasis, and suppresses cell apoptosis in human non-small cell lung cancer by regulation of XPC/ERK/Snail/E-cadherin pathway. Cheng-Cao Sun, et al. Aging (Albany NY). 2016 Oct;8(10):2509-2524. PMC5115903, F10
Pathway figure: Model of the mechanism by which miR-346 suppresses XPC then activating ERK/Snail pathway, which leads to down-regulation of E-Cadherin expression and facilitates cell proliferation and metastasis, and inhibits cell apoptosis in lung cancer
